carboxymethylenebutenolidase
KEGG ortholog K01061
Symbol: clcD
EC: 3.1.1.45

[Reactions catalysed]
  cis-4-Carboxymethylenebut-2-en-4-olide + H2O <=> 2-Maleylacetate (R03893)
  Protoanemonin + H2O <=> cis-Acetylacrylate (R05510)
  cis-2-Chloro-4-carboxymethylenebut-2-en-1,4-olide + H2O <=> 2-Chloromaleylacetate (R05511)
  2,5-Dichloro-carboxymethylenebut-2-en-4-olide + H2O <=> 2,5-Dichloro-4-oxohex-2-enedioate (R06835)
  trans-4-Carboxymethylenebut-2-en-4-olide + H2O <=> 2-Maleylacetate (R06838)
  5-Fluoromuconolactone + H2O <=> 2-Maleylacetate + Hydrofluoric acid (R08120)
  4-Fluoromuconolactone + H2O <=> 2-Maleylacetate + Hydrofluoric acid (R08121)
  2,3,5-Trichlorodienelactone + H2O <=> 2,3,5-Trichloromaleylacetate (R09136)
  3-Chloro-2-methyldienelactone + H2O <=> 3-Chloro-2-methylmaleylacetate (R09220)
  2-Chloro-5-methyl-cis-dienelactone + H2O <=> 2-Chloro-5-methylmaleylacetate (R09222)

[Pathways]
  Chlorocyclohexane and chlorobenzene degradation (map00361)
  Fluorobenzoate degradation (map00364)
  Toluene degradation (map00623)
  Metabolic pathways (map01100)
  Microbial metabolism in diverse environments (map01120)

[Functional classification]
  Enzymes > 3. Hydrolases > 3.1  Acting on ester bonds > 3.1.1  Carboxylic-ester hydrolases > 3.1.1.45  carboxymethylenebutenolidase

[Genes in model organisms]
  Homo sapiens (human): CMBL
  Mus musculus (house mouse): Cmbl
  Saccharomyces cerevisiae (budding yeast): YDL086W
  Arabidopsis thaliana (thale cress): AT2G32520
  Escherichia coli K-12 MG1655: ysgA
  Rattus norvegicus (rat): Cmbl
  Danio rerio (zebrafish): cmbl
  Mycobacterium tuberculosis H37Rv: Rv2054, Rv2765
  Pseudomonas aeruginosa PAO1: PA2682
  Synechocystis sp. PCC 6803: clcD

[Cross-references]
  COG: COG0412
  GO: 0008806

[References]
  Perkins EJ et al. Organization and sequence analysis of the 2,4-dichlorophenol hydroxylase and dichlorocatechol oxidative operons of plasmid pJP4. J Bacteriol 172:2351-9 (1990) PMID:2185214
